The (Pro)Renin Receptor (PRR) Family (TC 8.A.80)
================================================

Transporter Classification Database family. Class 8: Accessory Factors Involved in Transport; subclass 8.A: Auxiliary transport proteins.

The renin receptor functions as a renin and prorenin cellular receptor. It may mediate renin-dependent cellular responses by activating ERK1 and ERK2. By increasing the catalytic efficiency of renin in AGT/angiotensinogen conversion to angiotensin I, it may also play a role in the renin-angiotensin system (Nguyen et al. 2002). (Pro)renin receptor (PRR) is highly expressed in the distal nephron. Administration of PRO20, a decoy peptide antagonist of PRR, to K+-loaded animals elevated plasma K+ levels and decreased urinary K+ excretion, accompanied by suppressed aldosterone excretion (Xu et al. 2016). High K+ downregulates Na+-Cl- cotransporter (NCC) expression but upregulated the renal outer medullary K+ channel (ROMK), calcium-activated potassium channel subunit alpha-1 (α-BK), α-Na+-K+-ATPase (α-NKA), and epithelial Na+ channel subunit beta (β-ENaC), all of which were blunted by PRO20. Following HK, urinary but not plasma renin was upregulated, which was blunted by PRO20. The same experiments performed using adrenalectomized (ADX) rats yielded similar results. Spironolactone treatment in high K+-loaded ADX rats attenuated kaliuresis but promoted natriuresis associated with the suppressed responses of β-ENaC, α-NKA, ROMK, and α-BK protein expression. Thus, renal PRR regulates K+ homeostasis through a local mechanism involving the intrarenal renin-angiotensin-aldosterone system and coordinates the regulation of several membrane Na+ and K+ transporting proteins (Xu et al. 2016).